Curated chemical-gene interactions, Comparative Toxicogenomics Database
Organism: Homo sapiens

The compound results in decreased expression of protein:
- AVP (PMID 3567260)

The compound results in increased expression of mRNA:
- GAD1 (PMID 18923069)

Interactions in context:
- HSPG2 gene SNP results in increased susceptibility to the compound (PMID 20072119)
- INSIG2 gene polymorphism affects the susceptibility to the compound (PMID 18195716)
- RGS2 3' UTR polymorphism affects the susceptibility to the compound (PMID 18347610)
- TNF gene polymorphism affects the susceptibility to the compound (PMID 16932925)

Compound: Antipsychotic Agents (MeSH D014150)
